Cystamine
Rattus norvegicus, Comparative Toxicogenomics Database, MeSH D003538

Interactions in context:
- Cystamine inhibits the reaction [Carbon Tetrachloride results in increased expression of ACTA2 mRNA] (PMID 17708605)
- Cystamine inhibits the reaction [Carbon Tetrachloride results in increased expression of ACTA2 protein] (PMID 17708605)
- Cystamine inhibits the reaction [Carbon Tetrachloride results in increased expression of COL1A1 mRNA] (PMID 17708605)
- Cystamine inhibits the reaction [Carbon Tetrachloride results in increased expression of TGM2 mRNA] (PMID 17708605)
- Cystamine inhibits the reaction [Carbon Tetrachloride results in increased expression of TGM2 protein] (PMID 17708605)
- Cystamine inhibits the reaction [Carbon Tetrachloride results in increased expression of TIMP1 mRNA] (PMID 17708605)
